BRSK1: pathway-derived functional interactions
Reactome functional interaction network. Organism: Homo sapiens.

BRSK1 acts on [activation] MAP2, MAPT.
BRSK1 is acted on by [activation] CAB39, STK11, STRADA, STRADB.